SynGO synapse annotation of Btbd9
Organism: Mus musculus
Type: Gene Ontology causal activity model
Rationale: Literal: "The Btbd9 mutant mice have enhanced PPRs, which is suggestive of a pre-synaptic impairment, but have no alteration in input-output relationships, in which a pre-synaptic neuron is stimulated at varying intensities and the response of a post-synaptic neuron is recorded. We speculate that either in the Btbd9 mutant mice there is a post-synaptic enhancement, which compensates for a pre-synaptic impairment; or, the input-output relationship measurement is not sensitive enough to measure the effects of the pre-synaptic deficit on the post-synaptic neuron. To potentially differentiate between these two, we measured mEPSC events. In this experiment action potentials from the pre-synaptic neurons are blocked, and only spontaneous, action potential independent vesicular release is allowed. We observed that the Btbd9 mutant mice have decreased frequency and amplitude of mEPSC events. Decreased frequency suggest that there is a decrease in synaptic vesicle release at rest, which correlates with the PPRs, while decreased amplitude suggest a decrease in quantal size of vesicular glutamate, a decrease in unit post-synaptic response, or both." 19/6/2018 Pim - Note: the existing annotation for this paper to term "regulation of synaptic vesicle endocytosis (GO:1900242)" seems a too far reaching conclusion based on the presented data.. Experimental description: M&M: "Heterozygous mutant mice were interbred to generate homozygous mutant mice, which were identified initially using a microsatellite marker ..."

Annotated activities:
1. activity of Btbd9 [field potential recording, knockout, patch-clamp recording: PMID 22536397]
   part of: modulation of chemical synaptic transmission (occurs in glutamatergic synapse (part of hippocampal formation)) [PMID 22536397]

Gene products: Btbd9